# TRIM71
Type: protein
Organism: Homo sapiens
Identifier: Q2Q1W2
Protein name: E3 ubiquitin-protein ligase TRIM71

Curated causal relations that act on it:
- PRKACA (cAMP-dependent protein kinase catalytic subunit alpha) stabilizes TRIM71 by phosphorylation at Ser3 (sFPETDFQ).
  Evidence (PMID 31160797; in vitro): These observations suggested that LINK-A expression potentially inhibits PKA phosphorylation/activity and PKA-mediated phosphorylation of TRIM71 at Ser3.
- SOX17/POU5F1 (complex: POU5F1, SOX17) increases the expression of TRIM71 by transcriptional regulation.
  Evidence (PMID 31583686): Both SOX2 and SOX17 are able to partner with OCT4 and, as a consequence, recognize and bind specific binding motifs.6, 7 In human and mouse ESCs, SOX2/OCT4 bind to canonical motifs (CTTTGTCATGCAAAT-like), which are composite SOX (CATTGTC-like) and OCT (ATGCAAAT-like) motifs This way SOX17 and SOX2 regulate a common set of pluripotency and GC-related genes (PRDM14, DPPA4, TDGF1, NANOG, LIN28A, TRIM71, OTX2, PIM2) (Fig. 6). Additionally, in TCam-2 cells SOX17 binds to compressed motifs or SOX motifs (not bound by SOX2 in ECs), thereby regulating the PGC specifiers PRDM1 and TFAP2C, the GC-related genes NANOS3 and BMP7 and the cancer-related genes MYC and IGF1 (Fig. 6). In 2102EP cells, SOX2 further binds canonical elements or SOX motifs (not bound by SOX17 in TCam-2), regulating additional pluripotency genes (GDF3, LEFTY2, SALL4, SOX2 and POU5F1) (Fig. 6).
- SOX2/POU5F1 (complex: SOX2, POU5F1) increases the expression of TRIM71 by transcriptional regulation.
  Evidence (PMID 31583686): Both SOX2 and SOX17 are able to partner with OCT4 and, as a consequence, recognize and bind specific binding motifs.6, 7 In human and mouse ESCs, SOX2/OCT4 bind to canonical motifs (CTTTGTCATGCAAAT-like), which are composite SOX (CATTGTC-like) and OCT (ATGCAAAT-like) motifs This way SOX17 and SOX2 regulate a common set of pluripotency and GC-related genes (PRDM14, DPPA4, TDGF1, NANOG, LIN28A, TRIM71, OTX2, PIM2) (Fig. 6). Additionally, in TCam-2 cells SOX17 binds to compressed motifs or SOX motifs (not bound by SOX2 in ECs), thereby regulating the PGC specifiers PRDM1 and TFAP2C, the GC-related genes NANOS3 and BMP7 and the cancer-related genes MYC and IGF1 (Fig. 6). In 2102EP cells, SOX2 further binds canonical elements or SOX motifs (not bound by SOX17 in TCam-2), regulating additional pluripotency genes (GDF3, LEFTY2, SALL4, SOX2 and POU5F1) (Fig. 6).
- Ub:E2 (complex: E2 conjugating enzyme, Ubiquitin) up-regulates the activity of TRIM71 by ubiquitination.
  Evidence (PMID 34199813; Homo sapiens): The ubiquitination process is mediated sequentially by three classes of enzymes consisting of a Ub-activating enzyme E1, a Ub-conjugating enzyme E2, and a Ub ligase E3. Ub is first activated by E1 in an adenosine 5′-triphosphate (ATP)-dependent manner t